BRAF (Homo sapiens): relations recorded in Comparative Toxicogenomics Database
Pathway Commons computed the links between genes from records about chemicals. Many just mean that two genes share a chemical or a treatment in the cited papers.

BRAF changes the state of MAPK1 [PMID 1330321, 3287375, 7898932, 7992057, 8223433, 8226933 and 107 more]; MAPK3 [PMID 1330321, 3287375, 7898932, 7992057, 8223433, 8226933 and 107 more]; SREBF1 [PMID 29950559].
BRAF controls expression of ACACA [PMID 29950559]; ACLY [PMID 29950559]; BBC3 [PMID 27689874]; BCL2L11 [PMID 27689874]; CD70 [PMID 26828592]; CDH1; CDH3; EGR1 [PMID 25645941]; FASN [PMID 29950559]; MMP9; PMAIP1; PTGS2; SLC5A5 [PMID 26751190]; TG [PMID 26751190]; TNFRSF10B [PMID 27222248]; TPO [PMID 26751190]; TSHR [PMID 26751190].
BRAF has its expression controlled by PPARA [PMID 19710929].
BRAF has its state changed by EGF.
BRAF is affected by 3',5'-cyclic AMP [PMID 21693435]; 4,4'-sulfonyldiphenol [PMID 31601247]; 4-hydroxynon-2-enal [PMID 12419474]; ABT-737 [PMID 27689874]; Arsenic Trioxide [PMID 29633893]; Biflorin [PMID 27079618]; Copper [PMID 30911355]; Dictamnine [PMID 34861243]; FR900359 [PMID 37730182]; Mercury [PMID 19937285]; N(alpha)-methyl-L-tryptophan [PMID 22595364, 31054353]; Nor-9-carboxy-delta9-THC [PMID 30521419]; Resveratrol [PMID 25280562]; U0126 [PMID 20802529]; Vanadium [PMID 19000753]; Zinc deficiency [PMID 18593933]; all-trans-retinoic acid [PMID 17045167]; allyl isothiocyanate [PMID 37318315]; benzo[a]pyrene [PMID 27901495]; betulin [PMID 29950559]; bisphenol A [PMID 33469997]; cadmium atom [PMID 21120746, 23369406]; caffeine [PMID 35688186]; cannabidiol [PMID 30096889, 32992648]; carbamazepine [PMID 24752500].
BRAF is affected by chelator [PMID 30911355]; cisplatin [PMID 27392435, 27514524]; coumarin [PMID 35688186]; cyclosporin A [PMID 25562108]; dabrafenib [PMID 20823850, 23237741]; diclofenac [PMID 24752500]; dioxygen [PMID 32992648]; disodium selenite [PMID 16705456]; erlotinib hydrochloride [PMID 29407956]; famotidine [PMID 20823850]; formaldehyde [PMID 23649840]; gemcitabine [PMID 20103597]; hexadecanoic acid [PMID 28073184]; icariside II [PMID 25119583]; isotretinoin [PMID 20436886]; leflunomide [PMID 28988120]; lycopene [PMID 17337101]; methyl methanesulfonate [PMID 23649840]; nickel atom [PMID 25583101]; niclosamide [PMID 28284560]; ozone [PMID 32992648]; paracetamol [PMID 21420995]; phenobarbital [PMID 19159669]; pirinixic acid [PMID 19710929]; ponatinib [PMID 21561767].
BRAF is affected by quercetin [PMID 27514524]; sodium arsenite [PMID 17384772]; sorafenib [PMID 17341847, 17664273, 20823850, 21128601]; tanespimycin [PMID 22810956, 31370342]; tert-butyl hydroperoxide [PMID 12419474]; trametinib [PMID 29950559]; trichostatin A [PMID 24935251]; valproic acid [PMID 23179753, 24935251, 26272509]; vemurafenib [PMID 20823850, 20973932, 21185263, 21639808, 21770473, 23237741 and 2 more]; vorinostat [PMID 26751190, 27188386].